Organism: Methylorubrum extorquens (strain CM4 / NCIMB 13688) (Methylobacterium extorquens)

Sub-pathway: cob(II)yrinate a,c-diamide from sirohydrochlorin (anaerobic route)
Step 6 of 10: Cobalt-precorrin-5B C(1)-methyltransferase, gene cbiD (Mchl_5729), UniProt Q9X7G7, EC 2.1.1.195
  Co-precorrin-5B + S-adenosyl-L-methionine = Co-precorrin-6A + S-adenosyl-L-homocysteine [RHEA:26285]
  Function: Catalyzes the methylation of C-1 in cobalt-precorrin-5B to form cobalt-precorrin-6A.
  Evidence for the pathway: by sequence model

Pathway: adenosylcobalamin biosynthesis (cofactor biosynthesis) in Methylorubrum extorquens (strain CM4 / NCIMB 13688) (Methylobacterium extorquens).
